A biosynthetic gene cluster
Organism: Pseudomonas fluorescens (NCBI taxon 294)
Biosynthetic class: PKS
Locus: DQ083928.1
Annotation: completeness unknown, quality questionable.

Genes, in cluster order
phlH (AAY86545.1; 225 aa, - strand): PhlH. predicted role: regulatory
phlG (AAY86546.1; 306 aa, + strand): PhlG
phlF (AAY86547.1; 208 aa, - strand): PhlF. predicted role: regulatory
phlA (AAY86548.1; 360 aa, + strand): PhlA. predicted role: biosynthetic, additional
phlC (AAY86549.1; 398 aa, + strand): PhlC. predicted role: biosynthetic, additional; domains ketoacyl-synt
phlB (AAY86550.1; 146 aa, + strand): PhlB
phlD (AAY86551.1; 362 aa, + strand): PhlD. predicted role: biosynthetic; domains Chal_sti_synt_N
phlE (AAY86552.1; 423 aa, + strand): PhlE. predicted role: transport

References: PMID 10322017

This cluster makes 2,4-diacetylphloroglucinol (MIBiG BGC0000281).

Compounds
2,4-diacetylphloroglucinol: C10H10O5, 210.0528 Da; SMILES CC(=O)C1=C(C(=C(C=C1O)O)C(=O)C)O; database ids pubchem:16547